TRUB2: innate immunity interactions
Curated in InnateDB. Organism: Homo sapiens.

ZC3H3 interacts with TRUB2 (physical association). anti bait coimmunoprecipitation, epithelial cell, embryonic kidney cell line, PMID 26186194